Pathway: 4-amino-4-deoxy-alpha-L-arabinose undecaprenyl phosphate biosynthesis
Organism: Escherichia coli O7:K1 (strain IAI39 / ExPEC)

Class: Glycolipid biosynthesis

Sub-pathway: 4-amino-4-deoxy-alpha-L-arabinose undecaprenyl phosphate from UDP-4-deoxy-4-formamido-beta-L-arabinose and undecaprenyl phosphate
Step 1 of 2: Undecaprenyl-phosphate 4-deoxy-4-formamido-L-arabinose transferase, gene arnC (ECIAI39_2401), UniProt B7NNT3, EC 2.4.2.53
  UDP-4-deoxy-4-formamido-beta-L-arabinose + di-trans,octa-cis-undecaprenyl phosphate = 4-deoxy-4-formamido-alpha-L-arabinopyranosyl di-trans,octa-cis-undecaprenyl phosphate + UDP [RHEA:27722]
  Location: Cell inner membrane; Multi-pass membrane protein
  Evidence for the pathway: by sequence model
Step 2 of 2: Probable 4-deoxy-4-formamido-L-arabinose-phosphoundecaprenol deformylase ArnD, gene arnD (ECIAI39_2403), UniProt B7NNT5, EC 3.5.1.n3
  4-deoxy-4-formamido-alpha-L-arabinopyranosyl di-trans,octa-cis-undecaprenyl phosphate + H2O = 4-amino-4-deoxy-alpha-L-arabinopyranosyl di-trans,octa-cis-undecaprenyl phosphate + formate [RHEA:27734]
  Function: Catalyzes the deformylation of 4-deoxy-4-formamido-L-arabinose-phosphoundecaprenol to 4-amino-4-deoxy-L-arabinose-phosphoundecaprenol. The modified arabinose is attached to lipid A and is required for resistance to polymyxin and cationic antimicrobial peptides.
  Evidence for the pathway: by sequence model
